Type I inositol 3,4-bisphosphate 4-phosphatase (INPP4A, UniProt Q96PE3)

Organism: Homo sapiens
EC: 3.1.3.66

Function:
Catalyzes the hydrolysis of the 4-position phosphate of phosphatidylinositol 3,4-bisphosphate, inositol 1,3,4-trisphosphate and inositol 3,4-bisphosphate.

Reactions catalysed:
1D-Myo-inositol 3,4-bisphosphate + Water => 1D-myo-Inositol 3-phosphate + Phosphate